Caption: Sortilin and SorLA regulate IL-6 family signaling. (A) CNTF binds to CNTFRα, this complex engages the heterodimer gp130/LIFRβ to induce JAK/STAT pathway signaling. Sortilin can bind to LIFRβ and enhance this JAK/STAT signaling. Sortilin also mediates soluble CNTF cellular uptake, and decreases associated signaling. (B) SorLA interacts with CLF-1. CLF-1 can form a complex with CLC and CNTFRα. If this complex is soluble, SorLA binds to CLF-1 and concentrates the complex on the membrane, enhancing interaction with gp130/LIFRβ and JAK/STAT signaling. If this complex is anchored to the membrane, SorLA binds to CLF-1 and mediates endocytosis of the complex, followed by its degradation, decreasing associated signaling. (C) SorLA can bind to IL-6 or IL-6R. Binding of IL-6 to membrane anchored IL-6R, in association with gp130 homodimer, induces cis signaling (JAK/STAT pathway). SorLA can bind IL-6R and inhibits IL-6 binding and subsequent signaling. IL-6 can also engage soluble IL-6R, associated with gp130 homodimer, and induce trans signaling (NF-kB pathway). SorLA may bind to soluble IL-6 and act as a stabilizer, enhancing IL-6 half-life, and thus trans signaling. Additionally, SorLA negatively controls IL-6 turnover by binding to IL-6 or sIL-6R and mediating their endocytosis, followed by lysosomal degradation.
Paper: Regulatory Roles of Sortilin and SorLA in Immune-Related Processes. Hugo Talbot, et al. Front Pharmacol. 2018;9:1507. PMC6330335, FIGURE 2
Pathway figure: Sortilin and SorLA regulate IL-6 family signaling
